Curated chemical-gene interactions, Comparative Toxicogenomics Database
Organism: Cavia

Interactions in context:
- CRYZ protein results in increased reduction of the compound (PMID 1370456)
- Dicumarol inhibits the reaction [CRYZ protein results in increased reduction of the compound] (PMID 1370456)
- the compound affects the reaction [sodium arsenite results in increased activity of NQO1 protein] (PMID 8431965)

Compound: 2,6-Dichloroindophenol (MeSH D015086)
